Disease: Usher syndrome
KEGG disease H00779
Category: Nervous system disease

Usher syndrome (USH) is a group of autosomal recessively inherited disorders characterized by deafness and vision loss. Three clinical types USH1, USH2, and USH3, are distinguished on the basis of severity of hearing loss and the presence or absence of vestibular dysfunction. USH1 patients are congenitally profoundly deaf, and have vestibular dysfunction as well as prepubertal onset of progressive retinitis pigmentosa (RP). USH2 is characterized by congenital mild hearing impairment with normal vestibular responses. USH3 is characterized by a progressive hearing loss, a variable vestibular dysfunction, and RP. USH shows significant genetic heterogeneity, and at least 11 distinct loci have been identified and genes for 9 of them have been cloned. Recently, USH4 caused by mutations in ARSG has been reported.

Genes
- (USH1) MYO7A (myosin VIIA)
- (USH1C) USH1C (USH1 protein network component harmonin)
- (USH1D/1DF) CDH23 (cadherin related 23)
- (USH1F/1DF) PCDH15 (protocadherin related 15)
- (USH1G) USH1G (USH1 protein network component sans)
- (USH1M) ESPN (espin)
- (USH2A) USH2A (usherin)
- (USH2A/2C) PDZD7 (PDZ domain containing 7)
- (USH2C) ADGRV1 (adhesion G protein-coupled receptor V1)
- (USH2D) WHRN (whirlin)
- (USH3A) CLRN1 (clarin 1)
- (USH3B) HARS1 (histidyl-tRNA synthetase 1)
- (USH4) ARSG (arylsulfatase G)

Pathways
- Cadherin signaling (hsa04519)

Networks
- Cadherin signaling (nt06549)

Classification
- Human diseases in ICD-11 classification > 20 Developmental anomalies > Multiple developmental anomalies or syndromes > LD2H  Syndromic genetic deafness
- Pathway-based classification of diseases > Cellular processes > nt06549  Cadherin signaling

Cross-references
- ICD-11: LD2H.4
- MeSH: D052245
- OMIM: 276900 276904 601067 602083 606943 618632 276901 605472 611383 276902 614504 618144

References
- Yan D and Liu XZ. Genetics and pathological mechanisms of Usher syndrome. J Hum Genet 55:327-35 (2010) doi:10.1038/jhg.2010.29
- Friedman TB et al. Usher syndrome type 1: genotype-phenotype relationships. Retina 25:S40-S42 (2005) doi:10.1097/00006982-200512001-00016
- Weil D et al. Defective myosin VIIA gene responsible for Usher syndrome type 1B. Nature 374:60-1 (1995) PMID:7870171 [USH1]
- Verpy E et al. A defect in harmonin, a PDZ domain-containing protein expressed in the inner ear sensory hair cells, underlies Usher syndrome type 1C. Nat Genet 26:51-5 (2000) PMID:10973247 [USH1C]
- Bolz H et al. Mutation of CDH23, encoding a new member of the cadherin gene family, causes Usher syndrome type 1D. Nat Genet 27:108-12 (2001) PMID:11138009 [USH1D]
- Zheng QY et al. Digenic inheritance of deafness caused by mutations in genes encoding cadherin 23 and protocadherin 15 in mice and humans. Hum Mol Genet 14:103-11 (2005) PMID:15537665 [USH1D/F]
- Ahmed ZM et al. Mutations of the protocadherin gene PCDH15 cause Usher syndrome type 1F. Am J Hum Genet 69:25-34 (2001) PMID:11398101 [USH1F]
- Weil D et al. Usher syndrome type I G (USH1G) is caused by mutations in the gene encoding SANS, a protein that associates with the USH1C protein, harmonin. Hum Mol Genet 12:463-71 (2003) PMID:12588794 [USH1G]
- Ahmed ZM et al. Inframe deletion of human ESPN is associated with deafness, vestibulopathy and vision impairment. J Med Genet 55:479-488 (2018) PMID:29572253 [USH1M]
- Eudy JD et al. Mutation of a gene encoding a protein with extracellular matrix motifs in Usher syndrome type IIa. Science 280:1753-7 (1998) PMID:9624053 [USH2A]
- Ebermann I et al. PDZD7 is a modifier of retinal disease and a contributor to digenic Usher syndrome. J Clin Invest 120:1812-23 (2010) PMID:20440071 [USH2A/2C]
- Weston MD et al. Mutations in the VLGR1 gene implicate G-protein signaling in the pathogenesis of Usher syndrome type II. Am J Hum Genet 74:357-66 (2004) PMID:14740321 [USH2C]
- Ebermann I et al. A novel gene for Usher syndrome type 2: mutations in the long isoform of whirlin are associated with retinitis pigmentosa and sensorineural hearing loss. Hum Genet 121:203-11 (2007) PMID:17171570 [USH2D]
- Joensuu T et al. Mutations in a novel gene with transmembrane domains underlie Usher syndrome type 3. Am J Hum Genet 69:673-84 (2001) PMID:11524702 [USH3A]
- Puffenberger EG et al. Genetic mapping and exome sequencing identify variants associated with five novel diseases. PLoS One 7:e28936 (2012) PMID:22279524 [USH3B]
- Abad-Morales V et al. Identification of a novel homozygous ARSG mutation as the second cause of Usher syndrome type 4. Am J Ophthalmol Case Rep 19:100736 (2020) PMID:32455177 [USH4]
